SYT17 (Homo sapiens): relations recorded in Comparative Toxicogenomics Database
This database curates links between chemicals and genes. Its gene-to-gene pairs are inferred by rule, often only because both genes are linked to the same chemical, so the cited papers may not show a direct effect.

SYT17 has its expression controlled by NOG [PMID 27188386]; PPARA [PMID 19710929].
SYT17 is affected by CGP 52608 [PMID 28238834]; N(alpha)-methyl-L-tryptophan [PMID 31054353]; N-Nitrosopyrrolidine [PMID 32234424]; S-(1,2-dichlorovinyl)-L-cysteine [PMID 35811015]; aflatoxin B1 [PMID 22100608, 27153756]; all-trans-retinoic acid [PMID 23724009]; aripiprazole [PMID 31476115]; benzo[a]pyrene [PMID 32234424]; cisplatin [PMID 27392435]; coumestrol [PMID 19167446]; cyclosporin A [PMID 27989131]; cypermethrin [PMID 36063984]; dorsomorphin [PMID 27188386]; entinostat [PMID 26272509]; fonofos [PMID 22847954]; lead(0) [PMID 28903495]; lipopolysaccharide [PMID 35811015]; methylmercury chloride [PMID 28001369]; nickel atom [PMID 24768652, 25583101]; niclosamide [PMID 36318118]; ozone [PMID 31476115]; paracetamol [PMID 21420995, 29067470]; parathion [PMID 22847954]; pirinixic acid [PMID 19710929]; silicon dioxide [PMID 25895662].
SYT17 is affected by sodium arsenite [PMID 29301061]; terbufos [PMID 22847954]; thapsigargin [PMID 22378314]; trichostatin A [PMID 24935251, 26272509]; tunicamycin [PMID 22378314]; valproic acid [PMID 23179753, 24935251, 25979313, 26272509, 27188386, 28001369 and 1 more].
SYT17 is in a complex with RORA.